Possible Homo sapiens genes, matched automatically to the figure's text: DECR1, CYBA, CYBB, DUOX1, DUOX2, NCF1, NCF2, NCF4, NOX1, NOX3, NOX4, NOX5, RAC1, AGER, MOK, KRAS, HRAS, NRAS, JAK1, JAK2, JAK3, TYK2, PIK3CA, PIK3CB, PIK3CD, PIK3CG, PIK3R3, PIK3R4, PIK3R5, PIK3R6, PIK3R1, PIK3R2, HMGB1, MAP2K7, MAP2K1, MAP2K2, MAPK1, MAPK3, MAPK11, MAPK12, MAPK13, MAPK14, MAPK8, MAPK9, MAPK10, AKT1, AKT2, AKT3, EPHB2, NOS3, ENO4

Caption: Heparin enhances recovery after AGEs-stimulated endothelial injuryThe combination of glucose and proteins in the blood generates AGEs, which bind to RAGE on the membrane of vascular endothelial cells to activate NADPH and ROS, inducing downstream signaling pathways, such as the Ras-MEK-ERK/JAK-MAPK/PI3K-AKT pathways, to mediate inflammation. AKT activates the nuclear expression of NF-κB, which exacerbates inflammation and injures vascular endothelial cells. However, heparin antagonizes the AGEs-RAGE interaction by competitively binding RAGE, and interaction with extracellular matrix proteins or HMGB-1 to block RAGE signaling pathway. Additionally, heparin promotes the expression of LYAR, ultimately alleviating vascular endothelial injury
Paper: Exploring heparin’s protective mechanism against AGEs induced endothelial injury. Junfeng Shi, et al. iScience. 2024 Nov 15;27(11). PMC11530820, F8
Pathway figure: Exploring heparin’s protective mechanism against AGEs induced endothelial injury
